Methanol (cpd00116) in ModelSEED biochemistry

formula CH4O, charge 0, mass 32.0; SMILES CO; InChIKey OKKJLVBELUTLKV-UHFFFAOYSA-N

Synonyms: CH3OH; MeOH; MetOH; Methyl alcohol; Methylalkohol; carbinol; methyl alcohol; spirit of wood

KEGG C00132; MetaCyc METOH; ChEBI 17790; BiGG meoh

Formed in:
- H2O + 2 Formaldehyde => Formate + H+ + Methanol (rxn00435, EC 1.2.98.1, 1.2.99.4)
- NADH + O2 + H+ + Methane => H2O + NAD + Methanol (rxn00843, EC 1.14.13.25)
- NADPH + O2 + H+ + Methane => H2O + NADP + Methanol (rxn00844, EC 1.14.13.25)
- H2O + Oxaloacetate 4-methyl ester <=> Oxaloacetate + H+ + Methanol (rxn00845, EC 3.1.1.44)
- H2O + Methyl sulfate => Sulfate + H+ + Methanol (rxn00846, EC 3.1.6.16)
- O2 + 3-O-Methylgallate => H+ + Methanol + 2-Pyrone-4,6-dicarboxylate (rxn02983, EC 1.13.11.8)
- O2 + Methane + MPTP => H+ + Methanol + 1-Methyl-4-phenyl-1,2,3,6-tetrahydropyridine N-oxide (rxn03117, EC 1.14.13.8)
- H2O + Methyl (2E,6E)-(10R,11S)-10,11-epoxy-3,7,11-trimethyltrideca-2,6-dienoate <=> H+ + Methanol + (2E,6E)-10,11-Epoxy-3,7,11-trimethyltridecadienoic acid (rxn03160, EC 3.1.1.59)
- H2O + Polyneuridine aldehyde <=> CO2 + Methanol + 16-Epivellosimine (rxn04058, EC 3.1.1.78)
- H2O + Methyl ecgonine <=> H+ + Methanol + Ecgonine (rxn04560, EC 3.1.1.-)
- H2O [inside] + Pectin [inside] <=> Methanol [outside] + Pectate [outside] (rxn06158, EC 3.1.1.11)
- H2O + Protein glutamate methyl ester <=> H+ + Methanol + Protein glutamate (rxn06196, EC 3.1.1.61)
- H2O + alpha-Methyl-D-glucoside <=> D-Glucose + Methanol (rxn09978, EC 3.2.1.21)
- H2O + beta-Methylglucoside <=> D-Glucose + Methanol (rxn09979, EC 3.2.1.21)
- Methanol [outside] <=> Methanol [inside] (rxn10570)
- H2O + Juvenile hormone III <=> H+ + Methanol + Juvenile hormone III acid (rxn11535, EC 3.1.1.59)
- H2O + (10S)-Juvenile hormone III diol <=> H+ + Methanol + (10S)-Juvenile hormone III acid diol (rxn11536, EC 3.1.1.59)
- H2O + Pheophorbide a => CO2 + Methanol + Pyropheophorbide a (rxn13971, EC 3.1.1.82)
- H2O + Pectin <=> Methanol + Pectate (rxn15321, EC 3.1.1.11)
- H2O + Pheophorbide a <=> H+ + Methanol + C-132-Carboxypyropheophorbide a (rxn15884, EC 3.1.1.82)
- H2O + 4-Carboxy-2-hydroxy-6-methoxy-6-oxohexa-2,4-dienoate => H+ + Methanol + 4-Carboxy-2-hydroxyhexa-2,4-dienedioate (rxn16133)
- H2O + epsilon-Rhodomycin T <=> H+ + Methanol + 15-Demethoxy-epsilon-rhodomycin (rxn16178)
- O2 + Methane + p-Hydroquinone <=> H2O + Methanol + C15602 (rxn16360, EC 1.14.18.3)
- H2O + Pimelyl-[acyl-carrier protein] methyl ester <=> Methanol + Pimelyl-[acyl-carrier protein] (rxn16573, EC 3.1.1.85)
- H2O + protein-L-glutamate-O4-methyl-ester <=> H+ + Methanol + Protein-Glutamates (rxn20185, EC 3.1.1.61)
- O2 + H+ + Methane + NADH-P-OR-NOP <=> H2O + Methanol + NAD-P-OR-NOP (rxn20189, EC 1.14.13.25)
- H2O + Pectin <=> Methanol + PECTATE (rxn20505, EC 3.1.1.11)
- H2O + IAA methyl ester <=> H+ + Methanol + Indoleacetate (rxn21076, EC 3.1.1.1)
- H2O + Methyl-Jasmonates <=> H+ + Methanol + Jasmonic-Acids (rxn21107, EC 3.1.1.1)
- H2O + 4-Carboxy-2-hydroxy-6-methoxy-6-oxohexa-2,4-dienoate => H+ + Methanol + CPD-185 (rxn21198)
- 24-alkyl sterol 2 => Methanol + 26,27-dehydrozymosterol (rxn21491)
- 24-alkyl sterol 3 => Methanol + 26,27-dehydrozymosterol (rxn21492)
- O2 + Methane + Reduced-Quinones <=> H2O + Methanol + Quinones (rxn22537, EC 1.14.18.3)
- H2O + Phosphatase-2A-leucine-methyl-ester <=> H+ + Methanol + Phosphatase-2A-leucine (rxn22776, EC 3.1.1.89)
- H2O + Cocaine <=> H+ + Methanol + Benzoylecgonine (rxn23665, EC 3.1.1.-)
- Ethanol + Cocaine <=> Methanol + Cocaethylene (rxn23666)
- H2O + Methylesterified-homogalacturonan <=> H+ + Methanol + 1-4-alpha-D-galacturonosyl (rxn23769, EC 3.1.1.11)
- H2O + PROTEIN-C-TERMINAL-S-FARNESYL-L-CYSTEINE <=> H+ + Methanol + PROTEIN-C-TERMINAL-S-ETC-CYSTEINE (rxn24904, EC 3.1.1.-)
- 2 NADPH + 2 O2 + 2 H+ + O-Methylsterigmatocystin => H2O + 2 NADP + CO2 + Methanol + Aflatoxin B1 (rxn25625, EC 1.14.13.175)
- 2 NADPH + 2 O2 + 2 H+ + dihydro-O-methylsterigmatocystin => H2O + 2 NADP + CO2 + Methanol + Aflatoxin B2 (rxn25633)
- H2O + Methyl salicylate <=> H+ + Methanol + SALC (rxn27089, EC 3.1.1.1)
- H2O + TAP-GLUME <=> Methanol + TAP-GLU (rxn27988, EC 3.1.1.-)
- H2O + TAR-GLUME <=> Methanol + TAR-GLU (rxn27989, EC 3.1.1.-)
- H2O + TRG-GLUME <=> Methanol + TRG-GLU (rxn27990, EC 3.1.1.-)
- H2O + TSR-GLUME <=> Methanol + TSR-GLU (rxn27991, EC 3.1.1.-)
- O2 + Methane + Phytonadiol => H2O + Methanol + Vitamin K1 (rxn37113, EC 1.14.18.3)
- O2 + H+ + Quinol + Methane => H2O + Methanol + p-Benzosemiquinone (rxn37114, EC 1.14.18.3)
- O2 + Methane + 2-Demethylmenaquinol 8 => H2O + Methanol + 2-Demethylmenaquinone 8 (rxn37115, EC 1.14.18.3)
- O2 + Methane + 3-phytyl-1,4-naphtoquinol => H2O + Methanol + Demethylphylloquinone (rxn37116, EC 1.14.18.3)
- O2 + Methane + Ubiquinol-8 => H2O + Methanol + Ubiquinone-8 (rxn37117, EC 1.14.18.3)
- O2 + Methane + ubiquinol(9) => H2O + Methanol + Ubiquinone-9 (rxn37118, EC 1.14.18.3)
- O2 + Methane + ubiquinol(10) => H2O + Methanol + Ubidecarenone (rxn37119, EC 1.14.18.3)
- H2O + 4-Carboxy-2-hydroxy-6-methoxy-6-oxohexa-2,4-dienoate => H+ + Methanol + 4-Oxalomesaconate (rxn39934)
- 2 NADPH + 2 O2 + 2 H+ + Dihydromethylsterigmatocystin => H2O + 2 NADP + CO2 + Methanol + Aflatoxin B2 (rxn40152)
- H2O + Aclacinomycin T <=> H+ + Methanol + 15-Demethylaclacinomycin T (rxn40316, EC 3.1.1.95)
- H2O + Devoton => Acetate + H+ + Methanol (rxn40444, EC 3.1.1.M3)
- H2O + Methyl jasmonate <=> H+ + Methanol + Jasmonate (rxn40507, EC 3.1.1.1)
- H2O + protein-L-glutamate-O4-methyl-ester <=> H+ + Methanol + Protein-alpha-L-Glutamates (rxn40889, EC 3.1.1.61)
- H2O + 2-chloro-N-(2,6-diethylphenyl)-N-methylacetamide <=> Methanol + 2-chloro-N-(2,6-diethylphenyl)acetamide (rxn42754)
- H2O + epsilon-Rhodomycinone <=> H+ + Methanol + 15-demethoxy-epsilon-rhodomycinone (rxn43070, EC 3.1.1.95)
- H2O + Diphthine-methyl-ester-EF2 <=> H+ + Methanol + DIPHTINE (rxn44006, EC 3.1.1.97)
- H2O + Pectin <=> H+ + Methanol + 1-4-alpha-D-galacturonosyl (rxn44061, EC 3.1.1.11)
- H2O + Juvenile hormone I <=> H+ + Methanol + (2E,6E)-10R,11S-(oxiranyl)-7-ethyl-3,11-dimethyl-2,6-tridecadienoate (rxn44420)
- H2O + methyl beta-D-glucoside 6-phosphate <=> Methanol + beta-D-Glucose 6-phosphate (rxn44614)
- H2O + 1-methoxy-2,4-dinitrobenzene <=> H+ + Methanol + 2,4-Dinitrophenol (rxn44896, EC 3.3.2.14)
- H2O + Chlorophyllide <=> CO2 + Methanol + 3V[E,M]-bacteriochlorophyllide d (rxn45251, EC 3.1.1.100)
- 2 O2 + O-Methylsterigmatocystin + 2 Reduced flavin <=> H2O + CO2 + 2 H+ + Methanol + Aflatoxin B1 + 2 Flavin (rxn45353, EC 1.14.14.117)
- 2 O2 + 2 Reduced flavin + dihydro-O-methylsterigmatocystin <=> H2O + CO2 + 2 H+ + Methanol + 2 Flavin + Aflatoxin B2 (rxn45711)
- O2 + Methane + ETR-Quinols <=> H2O + Methanol + ETR-Quinones (rxn46170)
- O2 + Deoxypodophyllotoxin + 2 Reduced flavin <=> H2O + 2 H+ + Methanol + 4'-Demethyldeoxypodophyllotoxin + 2 Flavin (rxn47365, EC 1.14.13.M16)
- H2O + Aclacinomycin A <=> H+ + Methanol + 15-demethoxy-aclacinomycin A (rxn47767)
- H2O => Methanol + CoM (rxn48120)
- Pectin <=> Methanol + D-Galacturonate + 5-Dehydro-4-deoxy-D-glucuronate (rxn48563)
- H2O + Polyneuridine aldehyde <=> CO2 + Methanol + Vellosimine (rxn49145)
- H2O + [(1->4)-alpha-D-galacturonosyl methyl ester](n) <=> H+ + Methanol + Pectate (rxn49475)
- H2O + [protein]-L-glutamate 5-O-methyl ester <=> H+ + Methanol + L-glutamyl-[protein] (rxn49533)
- O2 + Methane + a quinol <=> H2O + Methanol + a_quinone (rxn49951)
- 2 O2 + O-Methylsterigmatocystin + 2 reduced [NADPH--hemoprotein reductase] <=> H2O + CO2 + 2 H+ + Methanol + Aflatoxin B1 + 2 oxidized [NADPH--hemoprotein reductase] (rxn50424)
- 2 O2 + Dihydromethylsterigmatocystin + 2 reduced [NADPH--hemoprotein reductase] <=> H2O + CO2 + 2 H+ + Methanol + Aflatoxin B2 + 2 oxidized [NADPH--hemoprotein reductase] (rxn50425)
- H2O + diphthine methyl ester-[translation elongation factor 2] <=> H+ + Methanol + diphthine-[translation elongation factor 2] (rxn51580)
- H2O + 6-carboxyhexanoyl-[ACP] methyl ester <=> H+ + Methanol + 6-carboxyhexanoyl-[ACP] (rxn51585)
- H2O + [protein]-C-terminal S-[(2E,6E)-farnesyl]-L-cysteine methyl ester <=> H+ + Methanol + [protein]-C-terminal S-[(2E,6E)-farnesyl]-L-cysteine (rxn52641)
- H2O + [phosphatase 2A protein]-C-terminal L-leucine methyl ester <=> H+ + Methanol + [phosphatase 2A protein]-C-terminal L-leucine (rxn52648)
- H2O + chlorophyllide a <=> CO2 + Methanol + 8-ethyl-12-methyl-3-vinylbacteriochlorophyllide d (rxn52760)
- H2O + 1-O-methyl-(5Z,8Z,11Z,14Z)-eicosatetraenoate <=> H+ + Methanol + Arachidonate (rxn55386)
- H2O + primary fluorescent dioxobilin-type chlorophyll catabolite <=> H+ + Methanol + O13(4)-desmethyl pFDCC (rxn56256)
- hydroxyclavatol methyl ether => Methanol + o-quinone methide (rxn56852)
- H2O + Aspartame <=> H+ + Methanol + Asp-Phe (rxn59139)
- H2O + dehydropreakuammicine <=> CO2 + Methanol + norfluorocurarine (rxn59426)
- O2 + Methylarsonite + Donor-H2 <=> Methanol + Arsenite + Acceptor (rxn59632)
Consumed in:
- H2O2 + Methanol => 2 H2O + Formaldehyde (rxn00427, EC 1.11.1.21, 1.11.1.6)
- NAD + Methanol <=> NADH + Formaldehyde + H+ (rxn00430, EC 1.1.1.244)
- O2 + Methanol => H2O2 + Formaldehyde (rxn00432, EC 1.1.3.13)
- Pyrroloquinoline-quinone + Methanol <=> Formaldehyde + PQQH2 (rxn00847, EC 1.1.99.8)
- Methanol + Gallate => H2O + 3-O-Methylgallate (rxn02534)
- H+ + Methanol + 5-Hydroxybenzimidazolylcobamide => H2O + Co-Methyl-Co-5-hydroxybenzimidazolylcob(I)amide (rxn03044, EC 2.1.1.90)
- Methanol + trans-Cinnamoyl beta-D-glucoside <=> D-Glucose + Methyl cinnamate (rxn06683, EC 2.3.1.152)
- Methanol => H2O (rxn07089, EC 3.1.1.11)
- Methanol + CoM => H2O + Methyl CoM (rxn10568, EC 2.1.1.-, 2.1.1.90)
- 2 H+ + Methanol + 5-Hydroxybenzimidazolylcob(I)amide <=> H2O + Co-Methyl-Co-5-hydroxybenzimidazolylcobamide (rxn11601, EC 2.1.1.90)
- 2 Cytochrome c3+ + Methanol <=> Formaldehyde + 2 Cytochrome c2+ (rxn14207, EC 1.1.2.7)
- Methanol + trans-Cinnamoyl beta-D-glucoside <=> beta-D-Glucose + Methyl cinnamate (rxn15460, EC 2.3.1.152)
- Methanol + trans-Cinnamoyl beta-D-glucoside <=> Methyl cinnamate + alpha-D-Glucose (rxn15461, EC 2.3.1.152)
- Methanol + 2-Pyrone-4,6-dicarboxylate => 4-Carboxy-2-hydroxy-6-methoxy-6-oxohexa-2,4-dienoate (rxn16134)
- Methanol + N,N-Dimethyl-4-nitrosoaniline <=> Formaldehyde + 4-(Hydroxylamino)-N,N-dimethylaniline (rxn16397, EC 1.1.99.37)
- H+ + Methanol + Protein C-terminal S-farnesyl-L-cysteine <=> H2O + Protein C-terminal S-farnesyl-L-cysteine methyl ester (rxn16687, EC 3.1.1.-)
- Methanol + tetrahydrosarcinapterin <=> H2O + 5-Methyl-H4SPT (rxn20196)
- Methanol + 2 Cytochromes-CL-Ox <=> Formaldehyde + 2 H+ + 2 Cytochromes-CL-Red (rxn23811, EC 1.1.2.7, 1.1.2.e)
- H+ + Methanol + MTAC <=> H2O + METHYL-MTAC (rxn24606, EC 2.1.1.90)
- NADP + Methanol <=> NADPH + Formaldehyde + H+ (rxn36320, EC 1.1.1.71)
- Methanol + 2 Cytochrome cL <=> Formaldehyde + 2 H+ + 2 Reduced cytochrome cL (rxn39283)
- H+ + Methanol + Corrinoid <=> H2O + Methylcorrinoid (rxn39460)
- H+ + Methanol + D 788-1 => H2O + Rhodomycin D (rxn39751)
- Methanol + Anthranilyl-CoA <=> CoA + O-Methyl anthranilate (rxn40423, EC 2.3.1.232)
- H+ + Methanol + 10-carboxy-13-deoxydaunorubicin => H2O + 4-O-methylrhodomycin D (rxn41360)
- H+ + Methanol + 10-carboxy-3-deoxycarminomycin => H2O + Rhodomycin D (rxn43993)
- Methanol + Acceptor <=> Formaldehyde + Donor-H2 (rxn44933, EC 1.1.99.37)
- H+ + Methanol + MTAC <=> H2O (rxn46777)
- Methanol + Sulfur-Acceptors <=> Formaldehyde + 2 H+ + Donor-H2 (rxn50210)
- H+ + Methanol + 10-carboxy-13-deoxydaunorubicin => H2O + 4-O-methylrhodomycin D (rxn51132)
- H+ + Methanol + Co(I)-[methanol-specific corrinoid protein] <=> H2O + methyl-Co(III)-[methanol-specific corrinoid protein] (rxn52039)
- Methanol + 2 Fe(III)-[cytochrome cL] <=> Formaldehyde + 2 H+ + 2 Fe(II)-[cytochrome cL] (rxn53060)
- H2O + Methanol + 4 Fe(III)-[cytochrome cL] <=> Formate + 5 H+ + 4 Fe(II)-[cytochrome cL] (rxn54064)
- H+ + Methanol + 1,2,3-benzothiadiazole-7-carbothioic S-acid => H2O + ASM (rxn57094)
- H+ + Methanol + alpha3-methoxyxanthommatin <=> H2O + alpha3,alpha11-dimethoxyxanthommatin (rxn57787)
- Methanol + a mycofactocinone <=> Formaldehyde + a mycofactocinol (rxn60297)
- Methanol + Xanthommatin => H2O + alpha3-methoxyxanthommatin (rxn60422)